Relations of Homo sapiens CLEC18C in Comparative Toxicogenomics Database, through Pathway Commons
Pathway Commons computed the links between genes from records about chemicals. Many just mean that two genes share a chemical or a treatment in the cited papers.

CLEC18C is affected by CGP 52608 [PMID 28238834]; benzo[a]pyrene [PMID 27901495]; ethylparaben [PMID 37690743]; formaldehyde [PMID 20655997]; gold molecular entity [PMID 34973136]; hydrogen peroxide [PMID 18951874, 21179406]; ozone [PMID 35430440]; valproic acid [PMID 29154799].
CLEC18C is in a complex with RORA.